Biosynthesis of phenylalanine via fructose 6-phosphate
Insights into the Autotrophic CO2 Fixation Pathway of the Archaeon Ignicoccus hospitalis: Comprehensive Analysis of the Central Carbon Metabolism . Ulrike Jahn, et al. J Bacteriol. 2007 Jun;189(11):4108-4119. PMC1913412, F5

Biosynthesis of phenylalanine via fructose 6-phosphate. (Left column) Synthesis of erythrose 4-phosphate by reaction of the nonoxidative pentose phosphate pathway. TK, transketolase; TA, transaldolase. The labeling pattern of dehydroshikimate is constructed from erythrose 4-phosphate and PEP on the basis of the conventional shikimate pathway. (Right column) Synthesis via 6-deoxy-5-ketofructose 1-phosphate and aspartate semialdehyde. The labeling pattern of aspartate semialdehyde was predicted from that of aspartate.
